A KEGG ortholog group

Reactions catalysed
  Acyl-[acyl-carrier protein] + Malonyl-[acyl-carrier protein] <=> 3-Oxoacyl-[acyl-carrier protein] + CO2 + Acyl-carrier protein (R02768)
  Acetyl-[acyl-carrier protein] + Malonyl-[acyl-carrier protein] <=> Acetoacetyl-[acp] + CO2 + Acyl-carrier protein (R04355)
  Dodecanoyl-[acyl-carrier protein] + Malonyl-[acyl-carrier protein] <=> 3-Oxotetradecanoyl-[acp] + CO2 + Acyl-carrier protein (R04726)
  Butyryl-[acp] + Malonyl-[acyl-carrier protein] <=> 3-Oxohexanoyl-[acp] + CO2 + Acyl-carrier protein (R04952)
  Hexanoyl-[acp] + Malonyl-[acyl-carrier protein] <=> 3-Oxooctanoyl-[acp] + CO2 + Acyl-carrier protein (R04957)
  Octanoyl-[acp] + Malonyl-[acyl-carrier protein] <=> 3-Oxodecanoyl-[acp] + CO2 + Acyl-carrier protein (R04960)
  Decanoyl-[acp] + Malonyl-[acyl-carrier protein] <=> 3-Oxododecanoyl-[acp] + CO2 + Acyl-carrier protein (R04963)
  Tetradecanoyl-[acp] + Malonyl-[acyl-carrier protein] <=> 3-Oxohexadecanoyl-[acp] + CO2 + Acyl-carrier protein (R04968)
  Hexadecanoyl-[acp] + Malonyl-[acyl-carrier protein] <=> 3-Oxostearoyl-[acp] + Acyl-carrier protein + CO2 (R07762)
  Malonyl-[acp] methyl ester + Malonyl-[acyl-carrier protein] <=> 3-Ketoglutaryl-[acp] methyl ester + CO2 + Acyl-carrier protein (R10115)
  Glutaryl-[acp] methyl ester + Malonyl-[acyl-carrier protein] <=> 3-Ketopimeloyl-[acp] methyl ester + CO2 + Acyl-carrier protein (R10119)

Pathways
  Fatty acid biosynthesis (map00061)
  Biotin metabolism (map00780)
  Metabolic pathways (map01100)
  Fatty acid metabolism (map01212)
  Biosynthesis of cofactors (map01240)

Modules
  Fatty acid biosynthesis, elongation (M00083)
  Pimeloyl-ACP biosynthesis, BioC-BioH pathway, malonyl-ACP => pimeloyl-ACP (M00572)
  Fatty acid biosynthesis in mitochondria, animals (M00873)
  Fatty acid biosynthesis in mitochondria, fungi (M00874)

Functional classification
  KEGG Orthology (KO) > Brite Hierarchies > Protein families: metabolism > Lipid biosynthesis proteins
  Enzymes > 2. Transferases > 2.3  Acyltransferases > 2.3.1  Transferring groups other than aminoacyl groups > 2.3.1.179  beta-ketoacyl-[acyl-carrier-protein] synthase II
  Lipid biosynthesis proteins > Fatty acid synthase > Component type

Name of this ortholog: 3-oxoacyl-[acyl-carrier-protein] synthase II
KEGG ortholog K09458
Symbol: fabF, OXSM, CEM1
EC: 2.3.1.179

Genes in model organisms
  Homo sapiens (human): OXSM
  Mus musculus (house mouse): Oxsm
  Drosophila melanogaster (fruit fly): CG12170
  Caenorhabditis elegans (nematode): F10G8.9
  Saccharomyces cerevisiae (budding yeast): CEM1
  Arabidopsis thaliana (thale cress): FAB1, AT2G04540, KASI
  Escherichia coli K-12 MG1655: fabF
  Bacillus subtilis subsp. subtilis 168: fabF
  Rattus norvegicus (rat): Oxsm
  Danio rerio (zebrafish): oxsm
  Schizosaccharomyces pombe (fission yeast): cem1
  Oryza sativa japonica (Japanese rice): 107280428, 4328619, 4335962, 4340392, 4343906
  Pseudomonas aeruginosa PAO1: fabF2, fabF1
  Synechocystis sp. PCC 6803: fabF

Cross-references
  COG: COG0304
  GO: 0033817

References
  Magnuson K et al. The putative fabJ gene of Escherichia coli fatty acid synthesis is the fabF gene. J Bacteriol 177:3593-5 (1995) PMID:7768872
  Zhang L et al. Cloning, expression, and characterization of the human mitochondrial beta-ketoacyl synthase. Complementation of the yeast CEM1 knock-out strain. J Biol Chem 280:12422-9 (2005) doi:10.1074/jbc.M413686200
  Harington A et al. Identification of a new nuclear gene (CEM1) encoding a protein homologous to a beta-keto-acyl synthase which is essential for mitochondrial respiration in Saccharomyces cerevisiae. Mol Microbiol 9:545-55 (1993) PMID:8412701
